Pathway: L-tryptophan biosynthesis
Organism: Cyanidioschyzon merolae (strain NIES-3377 / 10D) (Unicellular red alga)

Class: Amino-acid biosynthesis

Sub-pathway: L-tryptophan from chorismate
Step 5 of 5: Tryptophan synthase alpha chain, gene trpA, UniProt O22018, EC 4.2.1.20
  (1S,2R)-1-C-(indol-3-yl)glycerol 3-phosphate + L-serine = D-glyceraldehyde 3-phosphate + L-tryptophan + H2O [RHEA:10532]
  Location: Plastid, chloroplast
  Function: The alpha subunit is responsible for the aldol cleavage of indoleglycerol phosphate to indole and glyceraldehyde 3-phosphate.
  Evidence for the pathway: by sequence model
